MNXR167434: reaction in the MetaNetX namespace

Reaction: 1-O-(9Z)-hexadecenyl (9Z)-octadecenoate + CoA = (9Z)-octadecenoyl-CoA + (9Z)-hexadecen-1-ol
Mass and charge balanced.
Compounds:
- 1-O-(9Z)-hexadecenyl (9Z)-octadecenoate (MNXM107544; chebi:75624), C34H64O2, charge 0, SMILES CCCCCC/C=C\CCCCCCCCOC(=O)CCCCCCC/C=C\CCCCCCCC
- CoA (MNXM727276; chebi:57287), C21H32N7O16P3S, charge -4, SMILES CC(C)(COP(=O)([O-])OP(=O)([O-])OC[C@H]1O[C@@H](N2C=NC3=C2N=CN=C3N)[C@H](O)[C@@H]1OP(=O)([O-])[O-])[C@@H](O)C(=O)NCCC(=O)NCCS
- (9Z)-octadecenoyl-CoA (MNXM1364155; chebi:57387), C39H64N7O17P3S, charge -4, SMILES CCCCCCCC/C=C\CCCCCCCC(=O)SCCNC(=O)CCNC(=O)[C@H](O)C(C)(C)COP(=O)([O-])OP(=O)([O-])OC[C@H]1O[C@@H](N2C=NC3=C2N=CN=C3N)[C@H](O)[C@@H]1OP(=O)([O-])[O-]
- (9Z)-hexadecen-1-ol (MNXM29652; chebi:75623), C16H32O, charge 0, SMILES CCCCCC/C=C\CCCCCCCCO

The same reaction in each source database:
- Rhea 38231: (9Z)-hexadecen-1-ol + (9Z)-octadecenoyl-CoA = 1-O-(9Z)-hexadecenyl (9Z)-octadecenoate + CoA
